Curated chemical-gene interactions, Comparative Toxicogenomics Database
Organism: Homo sapiens

The compound binds to protein:
- POTEE (PMID 33765217)

Compound: Hematoxylin (MeSH D006416)
